LRRC8D (Homo sapiens): relations recorded in Comparative Toxicogenomics Database
This database curates links between chemicals and genes. Its gene-to-gene pairs are inferred by rule, often only because both genes are linked to the same chemical, so the cited papers may not show a direct effect.

LRRC8D has its expression controlled by PPARA [PMID 19710929]; TGFB1 [PMID 30165855].
LRRC8D is affected by (-)-epigallocatechin 3-gallate [PMID 22079256]; 17beta-estradiol [PMID 17404688, 30165855]; 2,3,7,8-tetrachlorodibenzodioxine [PMID 21632981]; N(alpha)-methyl-L-tryptophan [PMID 31054353]; acrylamide [PMID 32763439]; aflatoxin B1 [PMID 30157460]; all-trans-retinoic acid [PMID 33167477]; aristolochic acid A [PMID 33212167]; avobenzone [PMID 31016361]; benzo[a]pyrene [PMID 27901495]; benzo[a]pyrene diol epoxide I [PMID 19150397, 20382639]; benzo[e]pyrene [PMID 30157460]; bisphenol A [PMID 29275510, 31601247]; cobalt dichloride [PMID 19320972]; crocidolite asbestos [PMID 25351596]; cyclosporin A [PMID 20106945, 25562108]; diazinon [PMID 22964155]; doxorubicin [PMID 29803840]; fulvestrant [PMID 31601247]; iron dichloride [PMID 35984750]; leflunomide [PMID 28988120]; methapyrilene [PMID 30157460]; methyl methanesulfonate [PMID 23649840]; methylarsonous acid [PMID 24625837]; ozone [PMID 35430440].
LRRC8D is affected by paracetamol [PMID 22230336]; perfluorononanoic acid [PMID 32588087]; pirinixic acid [PMID 19710929]; potassium chromate [PMID 22079256]; progesterone [PMID 17404688]; prothioconazole [PMID 35048155]; quercetin [PMID 21632981]; resorcinol [PMID 22623647]; rotenone [PMID 32178731]; silicon dioxide [PMID 25351596]; sunitinib [PMID 31533062]; temozolomide [PMID 31758290]; tunicamycin [PMID 29453283]; valproic acid [PMID 17963808, 25979313].